Regulation of toll-like receptor signaling pathway
Organism: Bos taurus. WikiPathways WP3132.
This pathway was inferred from Homo sapiens pathway WP1449 with a 92.0% conversion rate.
Classified as: Toll-like receptor signaling pathway

Toll-like receptors (TLRs) are critical pattern recognition receptors (PRRs) that recognize pathogen-associated molecular patterns (PAMPs), which are conserved and specific molecular "signatures" expressed by pathogens. TLR ligation triggers distinct but shared signaling pathways that lead to effector mechanisms in innate immune responses. TLR specificity and activation are strictly and finely tuned at multiple levels of various signal transduction pathways, resulting in complex signaling platforms. Many molecules, ranging from membrane and cytosol to nuclear, contribute to TLR ligand discrimination or receptor signaling and play different roles in the regulation of TLR responses via different mechanisms, such as cross-regulation, protein modification, helper cofactors, and posttranscriptional and epigenetic regulation. Source: PubMed.

Proteins on this pathway have targeted assays available via the CPTAC Assay Portal.

How the pathway is wired:
- hsa:23533 hsa:5290 hsa:5291 hsa:5293 hsa:5294 hsa:5295 hsa:5296 hsa:8503 (PIK3R1, PIK3CB, PIK3CG, PIK3R5, PIK3CD, PIK3R3, PIK3R2, PIK3CA) -> hsa:10000 hsa:207 hsa:208 (AKT2, AKT3, AKT1) (dashed line; PPrel; indirect)
- hsa:10000 hsa:207 hsa:208 (AKT2, AKT3, AKT1) -> hsa:4790 hsa:4791 hsa:5970 (NFKB1, RELA, NFKB2) (dashed line; PPrel; indirect)
- TLR2 -> RAC1 (PPrel; activation)
- TLR2 -> MYD88
- RAC1 -> PIK3R5 (PPrel; activation)
- MYD88 -> FADD (PPrel; activation)
- FADD -> CASP8 (PPrel; activation)
- CASP8 -> [Apoptosis] (dashed line)
- TIRAP -> IRAK1
- CUEDC2 -| IKBKG
- TLR2 -| TLR2
- TLR2 -> RAC1
- TLR2 is linked to CGN1 (CL46)
- CGN1 (CL46) is linked to TLR4
- TLR4 is linked to MBL (MBL2)
- TLR4 -> MYD88 (PPrel; activation)
- TLR4 -> TICAM2 (PPrel; activation)
- MYD88 -> IRAK1
- MYD88 is linked to IRAKM (IRAK3)
- IRAKM (IRAK3) is linked to TRAF6
- IL6 -> hsa:3454 hsa:3455 (IFNAR1, IFNAR2) (PPrel; activation)
- hsa:3454 hsa:3455 (IFNAR1, IFNAR2) -> STAT1 (PPrel; activation)
- TRAF6 -> MAP3K7 (PPrel; activation)
- TRAF6 is linked to IRAK2
- TRAF6 -> IRF5 (PPrel; activation)
- MAP3K7 -> CHUK
- MAP3K7 -> hsa:5606 hsa:5608 (MAP2K6, MAP2K3) (PPrel; activation)
- MAP3K7 -> MAP2K4 (PPrel; activation)
- IRAK2 is linked to IRAK1
- IRAK2 is linked to MYD88
- IRAK2 is linked to TLR3
- MYD88 -> MyD88-dependent pathway
- TLR3 -> TICAM1 (PPrel; activation)
- TICAM1 -> RIPK1
- TICAM1 -> TRAF3 (PPrel; activation)
- TRAF3 -> TBK1
- TBK1 -> IRF7
- TICAM2 is linked to IRAK2
- TICAM2 -> TICAM1 (PPrel; activation)
- MLST8 -| CHUK
- bta-mir-105a (MIR105A) -| TLR2
- NFKB1 -> bta-let-7i (downregulates)
- +Ub -> IKBKG
- SMAD6 -| PELI1
- PELI1 is linked to TRAF6
- PELI1 is linked to IRAK1
- hsa-mir-155 -| SOCS1
- SOCS1 -| TIRAP
- SYK is linked to TLR4
- SQSTM1 is linked to IKBKG
- SQSTM1 is linked to TRAF6
- USP7 -| IKBKG
- USP7 -| TRAF6
- PELI2 is linked to (IRAK1, IRAK4)
- RNF41 -| MYD88
- bta-let-7e -| CISH
- TIFA is linked to TRAF6
- TIFA is linked to IRAK1
- CTNNAL1 -| IKBKB
- IKBKB -> BIKBA (NFKBIA) (PPrel; activation)
- IKBKB -> NFKB1
- BIKBA (NFKBIA) is linked to CISH
- PLK1 -| IKBKB
- BTK -> TIRAP
- Trim30 -| TAB2
- Trim30 -| TAB3
- Trim30 -| MAP3K7
- IRAK4 -> TRAF6
- LPS(G-) -> CD14
- CD14 -> TLR4 (PPrel; activation)
- hsa-mir-98 -| CISH
- MAP2K2 -> hsa:5594 hsa:5595 (MAPK3, MAPK1) (PPrel; activation)
- MAP3K8 -> +p (PPrel; activation)
- MD2 (LY96) is linked to CGN1 (CL46)
- MD2 (LY96) is linked to SFTPA1
- MD2 (LY96) -> TLR4
- SFTPA1 is linked to TLR2
- SFTPA1 is linked to TLR4
- PTPN6 -| MAP3K7
- TNFAIP3 -| TRAF6
- SIGIRR -| MYD88
- SIGIRR -| TLR4
- CYLD -| TRAF6
- FBXW5 -| MAP3K7
- NEU1 -> TLR4
- hsa:1432 hsa:5600 hsa:5603 hsa:6300 (MAPK12, MAPK14, MAPK13, MAPK11) -> hsa:2353 hsa:3725 (JUN, FOS) (PPrel; activation)
- CD180 -| TLR4
- MYD88 -| MYD88
- TLR4 -| TLR4
- TRAF6 -> MAP3K7
- TREM1 is linked to TLR4
- hsa-let-7e -| TLR4
- hsa:5599 hsa:5601 hsa:5602 (MAPK10, MAPK8, MAPK9) -> +p (PPrel; activation)
- Flagellin -> TLR5
- TLR5 -> MYD88 (PPrel; activation)
- hsa-mir-146a -| TRAF6
- hsa-mir-146a -| IRAK1
- hsa-mir-146a -| IRAK2
- TMED7 -| TICAM2
- RNF216 -| TLR4
- RNF216 -| TLR9
- RNF216 -| TRAF3
- ssRNA (Imidazoquinolin, (anti-viral compounds)) -> hsa:51284 hsa:51311 (TLR7, TLR8)
- TLR7 -> MYD88 (PPrel; activation)
- MYD88 -> IRAK1 (PPrel; activation)
- MYD88 -> IRAK4
- IRAK4 -> TRAF6 (PPrel; activation)
- IRAK4 -> IRAK1 (PPrel; activation)
- TRAF6 -> IRF7 (PPrel; activation)
- IRAK1 -> IRF7 (PPrel; activation)
- TRAFD1 -| TRAF6
- TRAFD1 -| TRAF3
- Unmethylated -> TLR9
- CHUK -> IRF7
- OTUD5 -| TRAF3
- ZMYND11 is linked to TICAM1
- SPP1 -> IRF7
- dsRNA -> TLR3
- SARM1 -| TICAM1
- RNF41 -> TBK1

Also drawn, without a connecting line: hsa:3592 hsa:3593 (IL12B, IL12A); hsa:3439 hsa:3440 hsa:3441 hsa:3442 hsa:3443 hsa:3444 hsa:3445 hsa:3446 hsa:3447 hsa:3448 hsa:3449 hsa:3451 hsa:3452 (INFAF); TNF; IL1B; TOLLIP; IL6; RNF31; C20ORF18 (RBCK1); CXCL8; CCL5; MAP3K7IP1 (TAB1); CCL3; LBP; CCL4; CD40; CD80; CD86; IKBKE; CXCL10; CXCL9; CXCL11

Members (130): LY96, MAPK12, RNF31, IRAK1, MIR105A, bta-let-7i, PELI1, NFKB1, RNF41, CD80, JUN, INFAF, TLR1, TIRAP, TLR9, STAT1, IRAK4, TLR5, PIK3R1, TICAM1, MAPK14, TRAF6, AKT2, CCL5, PELI2, TOLLIP, IL12B, PIK3CB, TLR2, PIK3CG, TRAF3, PELI3, TLR6, MAPK10, IRAK2, PIK3R5, MBL2, CHUK, CYLD, TBK1, AKT3, TAB3, NFKBIA, IL12A, SIGIRR, TNF, CD40, IL6, CD180, CUEDC2, CASP8, SYK, SPP1, CCL3, CXCL10, OTUD5, TLR4, IRAK3, SARM1, PLK1, TLR7, IKBKE, IRF7, MAP2K4, IL1B, bta-let-7e, RBCK1, MYD88, TLR8, MAP3K7, MAP2K6, SOCS1, CTNNAL1, TICAM2, TRAFD1, CISH, IRF3, USP7, BTK, CD86, MAPK3, PIK3CD, MAPK13, CD14, TNFAIP3, TIFA, TMED7, NEU1, MLST8, RNF216, IFNAR1, MAPK8, RIPK1, SMAD6, LBP, IRF5, TAB2, TAB1, CXCL8, MAPK1, SQSTM1, MAP2K1, SFTPA1, PTPN6, FADD, MAP2K2, IFNAR2, PIK3R3, MAP3K8, RAC1, PIK3R2, MAP2K7, CXCL9, CL46, TLR3, AKT1, MAPK11, MAP2K3, TREM1, ZMYND11, RELA, CCL4, IKBKG, NFKB2, IKBKB, FOS, PIK3CA, CXCL11, MAPK9, FBXW5

Compounds: Imidazoquinolin, (anti-viral compounds)

Linked pathways: Apoptosis
Diagram labels: Ubiquitin mediated proteolysis; Inflammatory cytokines; LUBAC; Downregulates; DNA; IKK; -Ub; Chemotactic; (Neutrophil, immature DC,; NK cell); Complement and; coagulation cascades; MAPK signaling pathway; Costimulatory molecules; Specific pathway in pDCs; CpG DNA; Cytokine-; +Ub; MyD88-independent pathway; Endosome; cytokine receptor; Autocrine / Paracrine; interaction; Jak-STAT signaling pathway
Notes on components:
- MD2 (LY96): Original kegg element: gene;71;hsa:23643
- MAPK12: Original kegg element: gene;40;hsa:1432 hsa:5600 hsa:5603 hsa:6300
- IRAK1: Original kegg element: gene;4;hsa:3654
- NFKB1: Original kegg element: gene;10;hsa:4790 hsa:4791 hsa:5970
- CD80: Original kegg element: gene;69;hsa:941
- JUN: Original kegg element: gene;35;hsa:2353 hsa:3725
- INFAF: Original kegg element: gene;27;hsa:3439 hsa:3440 hsa:3441 hsa:3442 hsa:3443 hsa:3444 hsa:3445 hsa:3446 hsa:3447 hsa:3448 hsa:3449 hsa:3451 hsa:3452
- TLR1: Original kegg element: gene;75;hsa:7096
- TIRAP: Original kegg element: gene;83;hsa:114609
- TLR9: Original kegg element: gene;78;hsa:54106
- STAT1: Original kegg element: gene;62;hsa:6772
- IRAK4: Original kegg element: gene;5;hsa:51135
- TLR5: Original kegg element: gene;72;hsa:7100
- PIK3R1: Original kegg element: gene;55;hsa:23533 hsa:5290 hsa:5291 hsa:5293 hsa:5294 hsa:5295 hsa:5296 hsa:8503
- NFKB1: Original kegg element: gene;14;hsa:4790
- TICAM1: Original kegg element: gene;82;hsa:148022
- MAPK14: Original kegg element: gene;40;hsa:1432 hsa:5600 hsa:5603 hsa:6300
- TRAF6: Original kegg element: gene;53;hsa:7189
- AKT2: Original kegg element: gene;60;hsa:10000 hsa:207 hsa:208
- CCL5: Original kegg element: gene;58;hsa:6352
- TOLLIP: Original kegg element: gene;81;hsa:54472
- IL12B: Original kegg element: gene;45;hsa:3592 hsa:3593
- PIK3CB: Original kegg element: gene;55;hsa:23533 hsa:5290 hsa:5291 hsa:5293 hsa:5294 hsa:5295 hsa:5296 hsa:8503
- PIK3CG: Original kegg element: gene;55;hsa:23533 hsa:5290 hsa:5291 hsa:5293 hsa:5294 hsa:5295 hsa:5296 hsa:8503
- TRAF3: Original kegg element: gene;16;hsa:7187
- TLR6: Original kegg element: gene;76;hsa:10333
- MAPK10: Original kegg element: gene;50;hsa:5599 hsa:5601 hsa:5602
- PIK3R5: Original kegg element: gene;55;hsa:23533 hsa:5290 hsa:5291 hsa:5293 hsa:5294 hsa:5295 hsa:5296 hsa:8503
- CHUK: Original kegg element: gene;2;hsa:1147
- TBK1: Original kegg element: gene;52;hsa:29110
- AKT3: Original kegg element: gene;60;hsa:10000 hsa:207 hsa:208
- TAB3: Original kegg element: gene;61;hsa:23118
- BIKBA (NFKBIA): Original kegg element: gene;64;hsa:4792
- IL12A: Original kegg element: gene;45;hsa:3592 hsa:3593
- TRAF6: Original kegg element: gene;3;hsa:7189
- TNF: Original kegg element: gene;66;hsa:7124
- CD40: Original kegg element: gene;29;hsa:958
- IL6: Original kegg element: gene;26;hsa:3456
- CASP8: Original kegg element: gene;87;hsa:841
- TIRAP: Original kegg element: gene;46;hsa:114609
- SPP1: Original kegg element: gene;15;hsa:6696
- CCL3: Original kegg element: gene;44;hsa:6348
- TLR2: Original kegg element: gene;70;hsa:7097
- CXCL10: Original kegg element: gene;25;hsa:3627
- TLR4: Original kegg element: gene;79;hsa:7099
- TLR7: Original kegg element: gene;39;hsa:51284 hsa:51311
- IKBKE: Original kegg element: gene;54;hsa:9641
- IRF7: Original kegg element: gene;20;hsa:3665
- MAP2K4: Original kegg element: gene;63;hsa:5609 hsa:6416
- IL1B: Original kegg element: gene;51;hsa:3553
- MYD88: Original kegg element: gene;6;hsa:4615
- IRAK1: Original kegg element: gene;41;hsa:3654
- TLR8: Original kegg element: gene;39;hsa:51284 hsa:51311
- MAP3K7: Original kegg element: gene;37;hsa:6885
- MAP2K6: Original kegg element: gene;65;hsa:5606 hsa:5608
- TICAM2: Original kegg element: gene;80;hsa:353376
- IRF3: Original kegg element: gene;67;hsa:3661
- CHUK: Original kegg element: gene;42;hsa:1147
- IL6: Original kegg element: gene;57;hsa:3569
- CD86: Original kegg element: gene;28;hsa:942
- MAPK3: Original kegg element: gene;11;hsa:5594 hsa:5595
- IRAK4: Original kegg element: gene;86;hsa:51135
- PIK3CD: Original kegg element: gene;55;hsa:23533 hsa:5290 hsa:5291 hsa:5293 hsa:5294 hsa:5295 hsa:5296 hsa:8503
- MAPK13: Original kegg element: gene;40;hsa:1432 hsa:5600 hsa:5603 hsa:6300
- CD14: Original kegg element: gene;84;hsa:929
- IL6: Original kegg element: gene;1;hsa:3456
- IFNAR1: Original kegg element: gene;49;hsa:3454 hsa:3455
- MYD88: Original kegg element: gene;8;hsa:4615
- MAPK8: Original kegg element: gene;50;hsa:5599 hsa:5601 hsa:5602
- RIPK1: Original kegg element: gene;17;hsa:8737
- LBP: Original kegg element: gene;77;hsa:3929
- MYD88: Original kegg element: gene;7;hsa:4615
- IRF5: Original kegg element: gene;21;hsa:3663
- TAB2: Original kegg element: gene;59;hsa:10454
- MAP3K7IP1 (TAB1): Original kegg element: gene;59;hsa:10454
- CXCL8: Original kegg element: gene;43;hsa:3576
- MAPK1: Original kegg element: gene;11;hsa:5594 hsa:5595
- MAP2K1: Original kegg element: gene;12;hsa:5604 hsa:5605
- FADD: Original kegg element: gene;56;hsa:8772
- MAP2K2: Original kegg element: gene;12;hsa:5604 hsa:5605
- IFNAR2: Original kegg element: gene;49;hsa:3454 hsa:3455
- TRAF6: Original kegg element: gene;9;hsa:7189
- PIK3R3: Original kegg element: gene;55;hsa:23533 hsa:5290 hsa:5291 hsa:5293 hsa:5294 hsa:5295 hsa:5296 hsa:8503
- MYD88: Original kegg element: gene;47;hsa:4615
- MAP3K8: Original kegg element: gene;13;hsa:1326
- RAC1: Original kegg element: gene;48;hsa:5879
- TLR2: Original kegg element: gene;74;hsa:7097
- PIK3R2: Original kegg element: gene;55;hsa:23533 hsa:5290 hsa:5291 hsa:5293 hsa:5294 hsa:5295 hsa:5296 hsa:8503
- MAP2K7: Original kegg element: gene;63;hsa:5609 hsa:6416
- CXCL9: Original kegg element: gene;24;hsa:4283
- TLR3: Original kegg element: gene;73;hsa:7098
- AKT1: Original kegg element: gene;60;hsa:10000 hsa:207 hsa:208
- MAPK11: Original kegg element: gene;40;hsa:1432 hsa:5600 hsa:5603 hsa:6300
- MAP2K3: Original kegg element: gene;65;hsa:5606 hsa:5608
- RELA: Original kegg element: gene;10;hsa:4790 hsa:4791 hsa:5970
- CCL4: Original kegg element: gene;38;hsa:6351
- IKBKG: Original kegg element: gene;85;hsa:8517
- NFKB2: Original kegg element: gene;10;hsa:4790 hsa:4791 hsa:5970
- IKBKB: Original kegg element: gene;36;hsa:3551
- FOS: Original kegg element: gene;35;hsa:2353 hsa:3725
- PIK3CA: Original kegg element: gene;55;hsa:23533 hsa:5290 hsa:5291 hsa:5293 hsa:5294 hsa:5295 hsa:5296 hsa:8503
- CXCL11: Original kegg element: gene;23;hsa:6373
- MAPK9: Original kegg element: gene;50;hsa:5599 hsa:5601 hsa:5602